# yezD to yetK operon

Organism: Bacillus subtilis 168
Source: SubtiWiki

Genes in order:
1. yezD (BSU_07190): unknown
2. yetJ (BSU_07200): pH-dependent calcium leak
3. yetK (BSU_07210): unknown

Repressed by: cymR
